# EGFR overexpression
KEGG variant 1956v4, Homo sapiens
Type: Gain of function
Gene: EGFR  epidermal growth factor receptor isoform a precursor

## Variations
  overexpression

## Networks
  ERK signaling (cancer) (nt06210)
  PI3K signaling (cancer) (nt06214)
  Colorectal cancer (nt06260)
  Bladder cancer (nt06265)
  Non-small cell lung cancer (nt06266)
  Breast cancer (nt06270)
  Glioma (nt06273)
  MAPK signaling (nt06526)
  PI3K signaling (nt06530)

## Diseases
  Non-small cell lung cancer (H00014)
  Colorectal cancer (H00020)
  Bladder cancer (H00022)
  Breast cancer (H00031)
  Glioma (H00042)

## References
  Wolff EM et al. Mechanisms of Disease: genetic and epigenetic alterations that drive bladder cancer. Nat Clin Pract Urol 2:502-10 (2005) doi:10.1038/ncpuro0318
  Alanazi IO and Khan Z. Understanding EGFR Signaling in Breast Cancer and Breast Cancer Stem Cells: Overexpression and Therapeutic Implications. Asian Pac J Cancer Prev 17:445-53 (2016) doi:10.7314/APJCP.2016.17.2.445
  Hegi ME et al. Epidermal growth factor receptor: a re-emerging target in glioblastoma. Curr Opin Neurol 25:774-9 (2012) doi:10.1097/WCO.0b013e328359b0bc
  Panani AD and Roussos C. Cytogenetic and molecular aspects of lung cancer. Cancer Lett 239:1-9 (2006) doi:10.1016/j.canlet.2005.06.030
  Radinsky R et al. Level and function of epidermal growth factor receptor predict the metastatic potential of human colon carcinoma cells. Clin Cancer Res 1:19-31 (1995) PMID:9815883
